Curated chemical-gene interactions, Comparative Toxicogenomics Database
Organism: Mus musculus

The compound results in decreased secretion of protein:
- Fgf1 (PMID 16392031)

Interactions in context:
- PPIF results in increased susceptibility to the compound (PMID 21378209)

Effects on cell and tissue processes:
- Atorvastatin inhibits the reaction [the compound results in increased cell death], in Hippocampus (PMID 19526287)
- the compound results in increased cell death, in Hippocampus (PMID 19526287)

Compound: Quinolinic Acid (MeSH D017378)
